ARR2 (SGD:S000006404)
Organism: Saccharomyces cerevisiae S288C
Type: Gene Ontology causal activity model

Annotated activities:
- ARR2 has arsenate reductase activity [mutant phenotype: PMID 10801893]
- ARR2 acts in response to arsenic-containing substance [author statement supported by traceable reference: PMID 10801893]
Other statements:
- ARR2 has no recorded location [no data found: GO_REF:0000015]